A KEGG ortholog group

Pathways:
- Cytokine-cytokine receptor interaction (map04060)
- Hormone signaling (map04081)
- Efferocytosis (map04148)
- PI3K-Akt signaling pathway (map04151)
- JAK-STAT signaling pathway (map04630)
- Hematopoietic cell lineage (map04640)
- Pathways in cancer (map05200)

Diseases:
- Congenital polycythemia (H00236)

Functional classification:
- KEGG Orthology (KO) > Brite Hierarchies > Protein families: signaling and cellular processes > Cytokine receptors
- Cytokine receptors > Interleukin receptor families > Prolactin receptor family

This ortholog is erythropoietin receptor.
KEGG ortholog K05079
Symbol: EPOR

Genes in model organisms:
- Homo sapiens (human): EPOR
- Mus musculus (house mouse): Epor
- Rattus norvegicus (rat): Epor
- Danio rerio (zebrafish): epor

Cross-references:
- GO: 0004900

References:
- Aizawa Y et al. Expression of erythropoietin receptor-like molecule in Xenopus laevis and erythrocytopenia upon administration of its recombinant soluble form. J Biochem 138:167-75 (2005) doi:10.1093/jb/mvi113
- Grotzinger J. Molecular mechanisms of cytokine receptor activation. Biochim Biophys Acta 1592:215-23 (2002) doi:10.1016/S0167-4889(02)00316-6
